Glycerophospholipid metabolism in Lactiplantibacillus plantarum
Subsystem of Ankrah2021 - Genome scale metabolic model of Drosophila gut microbe Lactobacillus plantarum (BioModels MODEL2002040006), a genome-scale metabolic model of Lactiplantibacillus plantarum. It holds 13 reactions and 13 genes.

1. Glycerophosphodiester phosphodiesterase (Glycerophosphocholine) (GPDDA1), EC 3.1.4.46
   sn-Glycero-3-phosphocholine + H2O → Choline + Glycerol 3-phosphate + H+  (cytoplasm)
   Genes: LpDm1_0499 or LpDm1_0093 or LpDm1_2256 or LpDm1_2925

2. Glycerol kinase (GLYK), EC 2.7.1.30
   ATP + Glycerol ⇌ ADP + Glycerol 3-phosphate + H+  (cytoplasm)
   Genes: LpDm1_1663 or LpDm1_0415

3. Glycerol-3-phosphate dehydrogenase (NAD) (G3PD1), EC 1.1.1.94
   Dihydroxyacetone phosphate + H+ + NADH ⇌ Glycerol 3-phosphate + NAD+  (cytoplasm)
   Genes: LpDm1_1236

4. PGSA_LPL, EC 2.7.8.5
   0.01 CDPdiacylglycerol (LPL specific) + Glycerol 3-phosphate ⇌ CMP + H+ + 0.01 Phosphatidylglycerophosphate (LPL specific)  (cytoplasm)
   Genes: LpDm1_1423

5. PGPP_LPL, EC 3.1.3.27
   H2O + 0.01 Phosphatidylglycerophosphate (LPL specific) → 0.01 Phospatidylglycerol (LPL specific) + Phosphate  (cytoplasm)
   Genes: non-geneassociatedreaction

6. CLPNS_LPL
   0.02 Phospatidylglycerol (LPL specific) ⇌ 0.01 Cardiolipin (LPL specific) + Glycerol  (cytoplasm)
   Genes: LpDm1_2420

7. Glycerol-3-phosphate cytidylyltransferase (G3PCT), EC 2.7.7.39
   CTP + Glycerol 3-phosphate + H+ → CDP-glycerol + Diphosphate  (cytoplasm)
   Genes: LpDm1_1692

8. Glycerol-3-phosphate oxidase (G3PO), EC 1.1.3.21
   Glycerol 3-phosphate + O2 → Dihydroxyacetone phosphate + Hydrogen peroxide  (cytoplasm)
   Genes: LpDm1_0416

9. Glycerophosphodiester phosphodiesterase (Glycerophosphoethanolamine) (GPDDA2), EC 3.1.4.46
   sn-Glycero-3-phosphoethanolamine + H2O → Ethanolamine + Glycerol 3-phosphate + H+  (cytoplasm)
   Genes: LpDm1_0499 or LpDm1_0093 or LpDm1_2256 or LpDm1_2925

10. Glycerophosphodiester phosphodiesterase (Glycerophosphoserine) (GPDDA3), EC 3.1.4.46
   Glycerophosphoserine + H2O → Glycerol 3-phosphate + H+ + L-Serine  (cytoplasm)
   Genes: LpDm1_0499 or LpDm1_0093 or LpDm1_2256 or LpDm1_2925

11. Glycerophosphodiester phosphodiesterase (Glycerophosphoglycerol) (GPDDA4), EC 3.1.4.46
   Glycerophosphoglycerol + H2O → Glycerol 3-phosphate + Glycerol + H+  (cytoplasm)
   Genes: LpDm1_0499 or LpDm1_0093 or LpDm1_2256 or LpDm1_2925

12. Glycerophosphodiester phosphodiesterase (Glycerophosphoinositol) (GPDDA5), EC 3.1.4.46
   sn-Glycero-3-phospho-1-inositol + H2O → Glycerol 3-phosphate + H+ + myo-Inositol  (cytoplasm)
   Genes: LpDm1_0499 or LpDm1_0093 or LpDm1_2256 or LpDm1_2925

13. DASYN_LPL, EC 2.7.7.41
   CTP + H+ + 0.01 phosphatidic acid (Lb plantarum specific) ⇌ 0.01 CDPdiacylglycerol (LPL specific) + Diphosphate  (cytoplasm)
   Genes: LpDm1_0277